Organism: Phocaeicola vulgatus (strain ATCC 8482 / DSM 1447 / JCM 5826 / CCUG 4940 / NBRC 14291 / NCTC 11154) (Bacteroides vulgatus)

Sub-pathway: agmatine from L-arginine
Step 1 of 1: Biosynthetic arginine decarboxylase, gene speA (BVU_1337), UniProt A6L012, EC 4.1.1.19
  L-arginine + H(+) = agmatine + CO2 [RHEA:17641]
  Cofactors: Mg(2+), pyridoxal 5'-phosphate
  Function: Catalyzes the biosynthesis of agmatine from arginine.
  Evidence for the pathway: by sequence model

Pathway: agmatine biosynthesis (amine and polyamine biosynthesis) in Phocaeicola vulgatus (strain ATCC 8482 / DSM 1447 / JCM 5826 / CCUG 4940 / NBRC 14291 / NCTC 11154) (Bacteroides vulgatus).
